Ras association domain family
Organism: Homo sapiens
Source: HGNC, mainclass

Members (10):
1. RASSF1, RASSF10, RASSF2, RASSF3, RASSF4, RASSF5, RASSF6, RASSF7, RASSF8, RASSF9